Reaction: H(+) [side 1] + ADP [side 1] + L-ornithine [side 1] + phosphate [side 1] = ATP [side 1] + L-ornithine [side 2] + H2O [side 1]
Mass and charge balanced. Transport between compartments.

The same reaction in each source database:
- BiGG: ADP C10H12N5O10P2 [cytosol] + H+ [cytosol] + Ornithine [cytosol] + Phosphate [cytosol] = ATP C10H12N5O13P3 [cytosol] + H2O H2O [cytosol] + Ornithine [extracellular]
- BiGG: ADP C10H12N5O10P2 [cytosol] + H+ [cytosol] + Ornithine [cytosol] + Phosphate [cytosol] = ATP C10H12N5O13P3 [cytosol] + H2O H2O [cytosol] + Ornithine [periplasm]
- MetaCyc: ATP [inside] + L-ornithine [outside] + H2O [inside] => ADP [inside] + phosphate [inside] + L-ornithine [inside] + H+ [inside]
- ModelSEED: H2O [inside] + ATP [inside] + Ornithine [outside] = ADP [inside] + Phosphate [inside] + Ornithine [inside] + H+ [inside]
- VMH: Water [cytosol] + ATP [cytosol] + Ornithine [extracellular] => h [cytosol] + ADP [cytosol] + hydrogenphosphate [cytosol] + Ornithine [cytosol]
- VMH: Water [cytosol] + ATP [cytosol] + Ornithine [periplasm] => h [cytosol] + ADP [cytosol] + hydrogenphosphate [cytosol] + Ornithine [cytosol]

Names: Ornithine transport via ABC system; Ornithine transport via ABC system (periplasm); ornithine transport via ABC system; ABC-37-RXN.cp; L-Ornithine-ABC transport; ORNabc; ornithine transport via ABC system (periplasm); ORNabcpp; ABC-type polar-amino-acid transporter
EC numbers: 3.6.3.21 (Transferred entry: 7.4.2.1); 7.4.2.1 (ABC-type polar-amino-acid transporter)
Source identifiers: BiGG ORNabc, BiGG ORNabcpp, MetaCyc ABC-37-RXN, ModelSEED rxn05156, ModelSEED rxn09046, ModelSEED rxn27636, VMH ORNabc, VMH ORNabcpp
MetaNetX MNXR102222
